Organism: Vibrio parahaemolyticus serotype O3:K6 (strain RIMD 2210633)

Member: Phosphatidylglycerol--prolipoprotein diacylglyceryl transferase, gene lgt (VP0523), UniProt Q87SA1, EC 2.5.1.145
  L-cysteinyl-[prolipoprotein] + a 1,2-diacyl-sn-glycero-3-phospho-(1'-sn-glycerol) = an S-1,2-diacyl-sn-glyceryl-L-cysteinyl-[prolipoprotein] + sn-glycerol 1-phosphate + H(+) [RHEA:56712]
  Location: Cell inner membrane; Multi-pass membrane protein
  Evidence for the pathway: by sequence model

Pathway: lipoprotein biosynthesis (diacylglyceryl transfer) (protein modification) in Vibrio parahaemolyticus serotype O3:K6 (strain RIMD 2210633).
